Organism: Desulforapulum autotrophicum (strain ATCC 43914 / DSM 3382 / VKM B-1955 / HRM2) (Desulfobacterium autotrophicum)

Sub-pathway: L-tryptophan from chorismate
Step 5 of 5: Tryptophan synthase alpha chain, gene trpA (HRM2_33430), UniProt C0QMA1, EC 4.2.1.20
  (1S,2R)-1-C-(indol-3-yl)glycerol 3-phosphate + L-serine = D-glyceraldehyde 3-phosphate + L-tryptophan + H2O [RHEA:10532]
  Evidence for the pathway: by sequence model

Pathway: L-tryptophan biosynthesis (amino-acid biosynthesis) in Desulforapulum autotrophicum (strain ATCC 43914 / DSM 3382 / VKM B-1955 / HRM2) (Desulfobacterium autotrophicum).
